Map2k7 (MGI:MGI:1346871)
Organism: Mus musculus
Type: Gene Ontology causal activity model

Annotated activities:
- Map2k7 acts causally upstream of or within response to wounding [mutant phenotype: PMID 25100604]
- Map2k7 acts causally upstream of or within regulation of motor neuron apoptotic process [mutant phenotype: PMID 25100604]
- Map2k7 has protein binding; input Dusp19 [physical interaction: PMID 11959861]
- Map2k7 has protein binding; input Map3k5 [physical interaction: PMID 11959862]
- Map2k7 has protein binding; input Mapk8ip3 [physical interaction: PMID 15767678]